MNXR167399: acyl-lipid omega-(9-4) desaturase

Reaction: 2 Fe(II)-[cytochrome b5] (MNXM1090125) + (9Z,12Z,15Z)-octadecatrienoyl-containing glycerolipid (MNXM15936) + O2 (MNXM735438) = 2 Fe(III)-[cytochrome b5] (MNXM1090126) + a (5Z,9Z,12Z,15Z)-octadecatetraenoyl-containing glycerolipid (MNXM148742) + 2 H2O (WATER)
Not balanced or not checked.
Compounds:
- Fe(II)-[cytochrome b5] (MNXM1090125; rheaG:10438)
- (9Z,12Z,15Z)-octadecatrienoyl-containing glycerolipid (MNXM15936; chebi:90078), C18H29O*, charge 0, SMILES [*]C(=O)CCCCCCC/C=C\C/C=C\C/C=C\CC
- O2 (MNXM735438; chebi:15379), O2, charge 0, SMILES O=O
- Fe(III)-[cytochrome b5] (MNXM1090126; rheaG:10439)
- a (5Z,9Z,12Z,15Z)-octadecatetraenoyl-containing glycerolipid (MNXM148742; chebi:88239), C18H27O*, charge 0, SMILES [*]C(=O)CCC/C=C\CC/C=C\C/C=C\C/C=C\CC
- H2O (WATER; mnx:WATER), H2O, charge 0, SMILES [H]O[H]
EC numbers: 1.14.19.12 (acyl-lipid omega-(9-4) desaturase)

The same reaction in each source database:
- Rhea 38039: (9Z,12Z,15Z)-octadecatrienoyl-containing glycerolipid + 2 Fe(II)-[cytochrome b5] + O2 + 2 H(+) = a (5Z,9Z,12Z,15Z)-octadecatetraenoyl-containing glycerolipid + 2 Fe(III)-[cytochrome b5] + 2 H2O
